Ligand: CCL15
Organism: Homo sapiens
Protein name: C-C motif chemokine 15

Receptors in cell-cell communication lists:
- CCR1 (C-C chemokine receptor type 1): listed by CellCall (via LIANA), CellChatDB (via LIANA), CellChatDB v2, CellPhoneDB (via LIANA), CellPhoneDB v5, CellTalkDB, Cellinker (via LIANA), ConnectomeDB2025, Guide to Pharmacology (via LIANA), ICELLNET (via LIANA), ICELLNET v2, Kirouac 2010 (via LIANA), LIANA consensus, LRdb, NicheNet v1, NicheNet v2, OmniPath ligrecextra, Pavlicev 2017, Qiao 2014, Ramilowski 2015, connectomeDB2020, iTALK; CCL signalling; secreted signaling; KEGG: hsa04060; Signaling by Chemokines; ligand-receptor; Chemokine: CC; secreted ligand; literature supported; stimulation; cytokine; PMID 9346309, 10699158, 9548457, 34949837, 15905581, 12381680
- CCR3 (C-C chemokine receptor type 3): listed by CellCall (via LIANA), CellPhoneDB (via LIANA), CellPhoneDB v5, CellTalkDB, Cellinker (via LIANA), ConnectomeDB2025, Guide to Pharmacology (via LIANA), ICELLNET (via LIANA), ICELLNET v2, LIANA consensus, LRdb, NicheNet v1, NicheNet v2, OmniPath ligrecextra, Pavlicev 2017, Qiao 2014, Ramilowski 2015, connectomeDB2020, iTALK; Signaling by Chemokines; ligand-receptor; Chemokine: CC; secreted ligand; literature supported; stimulation; cytokine; PMID 9346309, 10699158, 9548457